Type: complex
Organism: Homo sapiens

Curated causal relations that act on it:
1. CIAO1 (Probable cytosolic iron-sulfur protein assembly protein CIAO1) is a component of [this complex].
  Evidence (PMID 32222833; Homo sapiens): This work shows, for the first time, via size exclusion chromatography coupled with multiangle light scattering, UV-vis absorption and electron paramagnetic resonance (EPR) spectroscopies, the formation of a stable, [4Fe-4S]-bound, complex, composed by CIAO3 and the hetero-CIA2A-CIAO1 complex.
2. CIAO2A (Cytosolic iron-sulfur assembly component 2A) is a component of [this complex].
  Evidence (PMID 32222833; Homo sapiens): This work shows, for the first time, via size exclusion chromatography coupled with multiangle light scattering, UV-vis absorption and electron paramagnetic resonance (EPR) spectroscopies, the formation of a stable, [4Fe-4S]-bound, complex, composed by CIAO3 and the hetero-CIA2A-CIAO1 complex.
3. CIAO3 (Cytosolic iron-sulfur assembly component 3) is a component of [this complex].
  Evidence (PMID 32222833; Homo sapiens): This work shows, for the first time, via size exclusion chromatography coupled with multiangle light scattering, UV-vis absorption and electron paramagnetic resonance (EPR) spectroscopies, the formation of a stable, [4Fe-4S]-bound, complex, composed by CIAO3 and the hetero-CIA2A-CIAO1 complex. The CIAO3 protein operates at a crossroad of the cytosolic iron-sulfur protein assembly (CIA) machinery.

Regulated entity: CIAO1-CIAO2A-CIAO3 cytosolic iron-sulfur protein assembly complex
Identifier: SIGNOR-C631
Members: CIAO3, CIAO2A, CIAO1